Organism: Homo sapiens
Source: PhosphoSitePlus regulatory sites

Modified sites with a known effect (1):
- K33 sumoylation: DVLAKRLkMEGHEAM | function: molecular association, regulation | process: transcription, inhibited | protein binding: RBBP7 (induced) | PMID 16738318

Protein: GATAD2B (GATA zinc finger domain containing 2B)
Protein type: Transcription factor
UniProt: Q8WXI9
